RHEA:84375: 2-methylbutan-1-ol + NADP(+) = 2-methylbutanal + NADPH + H(+)

Left side:
- 2-methylbutan-1-ol: CHEBI:48945; formula C5H12O, charge 0; SMILES CCC(C)CO
- NADP(+) [NADP(3−)]: CHEBI:58349; formula C21H25N7O17P3, charge -3; SMILES NC(=O)c1ccc[n+]([C@@H]2O[C@H](COP(=O)([O-])OP(=O)([O-])OC[C@H]3O[C@@H](n4cnc5c(N)ncnc54)[C@H](OP(=O)([O-])[O-])[C@@H]3O)[C@@H](O)[C@H]2O)c1
Right side:
- 2-methylbutanal: CHEBI:16182; formula C5H10O, charge 0; SMILES CCC(C)C=O
- NADPH [NADPH(4−)]: CHEBI:57783; formula C21H26N7O17P3, charge -4; SMILES NC(=O)C1=CN([C@@H]2O[C@H](COP(=O)([O-])OP(=O)([O-])OC[C@H]3O[C@@H](n4cnc5c(N)ncnc54)[C@H](OP(=O)([O-])[O-])[C@@H]3O)[C@@H](O)[C@H]2O)C=CC1
- H(+) [hydron]: CHEBI:15378; formula H, charge 1; SMILES [H+]
Reaction SMILES (left to right): CCC(C)CO.NC(=O)C1=CC=C[N+]([C@@H]2O[C@H](COP(=O)([O-])OP(=O)([O-])OC[C@H]3O[C@@H](N4C=NC5=C4N=CN=C5N)[C@H](OP(=O)([O-])[O-])[C@@H]3O)[C@@H](O)[C@H]2O)=C1>>[H]C(=O)C(C)CC.NC(=O)C1=CN([C@@H]2O[C@H](COP(=O)([O-])OP(=O)([O-])OC[C@H]3O[C@@H](N4C=NC5=C4N=CN=C5N)[C@H](OP(=O)([O-])[O-])[C@@H]3O)[C@@H](O)[C@H]2O)C=CC1.[H+]
Status: approved, chemically balanced.
Gene Ontology function: GO:0032018 2-methylbutanal reductase (NADPH) activity
Specific form of: a primary alcohol + NADP(+) = an aldehyde + NADPH + H(+) (RHEA:15937)

Enzymes curated in Swiss-Prot (1 proteins, 1 organisms):
- Saccharomyces cerevisiae (strain ATCC 204508 / S288c) (Baker's yeast): YPR1, Aldehyde reductase YPR1 (Q12458; physiological direction right-to-left; experimental; PMID:12210903)

Literature: PMID:12210903
